MNXR122083: oleoyl-[acyl-carrier-protein] hydrolase

Reaction: a fatty acyl-[acyl-carrier protein] (MNXM1134333) + H2O (WATER) = a fatty acid (MNXM739618) + a soluble [acyl-carrier protein] (MNXM740695)
Not balanced or not checked.
EC numbers: 3.1.2.14 (oleoyl-[acyl-carrier-protein] hydrolase)

The same reaction in each source database:
- MetaCyc RXN-7902: a fatty acyl-[acyl-carrier protein] + H2O => a fatty acid + a soluble [acyl-carrier protein] + H+
